7,8-dimethylmenaquinone biosynthesis

Organisms with evidence: Wolinella succinogenes, Shewanella oneidensis MR-1
Source: MetaCyc
The source copy stores no step order; order and directions below are inferred from shared metabolites.

Identifier: PWY-8364
Synonyms: DMMK biosynthesis
Pathway class: Quinol and Quinone Biosynthesis
Expected taxonomic range: Coriobacteridae

Reactions in order:
1. a menaquinol + an oxidized unknown electron carrier <=> a menaquinone + a reduced unknown electron carrier (RXN-23118)
   no enzyme is linked to this step in the database
2. 2 S-adenosyl-L-methionine + a menaquinone + a reduced flavodoxin => an 8-methylmenaquinone + S-adenosyl-L-homocysteine + L-methionine + 5'-deoxyadenosine + an oxidized flavodoxin + 2 H+ (EC 2.1.1.350; RXN-18515)
   enzyme: menaquinone C8-methyltransferase [Wolinella succinogenes], encoded by mqnK (Q7MAP2)
   enzyme: menaquinone C8-methyltransferase [Shewanella oneidensis], encoded by menK (Q8E8Y0)
3. 2 S-adenosyl-L-methionine + an 8-methylmenaquinone + a reduced flavodoxin => a 7,8-dimethylmenaquinone + S-adenosyl-L-homocysteine + L-methionine + 5'-deoxyadenosine + an oxidized flavodoxin + 2 H+ (EC 2.1.1.M96; RXN-23115)
   enzyme: 8-methylmenaquinone C7-methyltransferase, gene not recorded
4. 2 S-adenosyl-L-methionine + a menaquinone + a reduced flavodoxin => a 7-methylmenaquinone + S-adenosyl-L-homocysteine + L-methionine + 5'-deoxyadenosine + an oxidized flavodoxin + 2 H+ (EC 2.1.1.M96; RXN-23116)
   enzyme: menaquinone C7-methyltransferase, gene not recorded
   follows step 1
5. 2 S-adenosyl-L-methionine + a 7-methylmenaquinone + a reduced flavodoxin => a 7,8-dimethylmenaquinone + S-adenosyl-L-homocysteine + L-methionine + 5'-deoxyadenosine + an oxidized flavodoxin + 2 H+ (EC 2.1.1.350; RXN-23117)
   enzyme: menaquinone C8-methyltransferase, gene not recorded

Genes (2): mqnK, menK
